A drug

[Properties]
* Formula: C6500H9988N1760O1994S38
* Exact mass: 145820.3651
* Mol weight: 145909.99
* Type: Peptide Monoclonal antibody
* Sequence: (Heavy chain) QVQLLQSGAA VTKPGASVRV SCEASGYNIR DYFIHWWRQA PGQGLQWVGW INPKTGQPNN PRQFQGRVSL TRHASWDFDT FSFYMDLKAL RSDDTAVYFC ARQRSDYWDF DVWGSGTQVT VSSASTKGPS VFPLAPSSKS TSGGTAALGC LVKDYFPEPV TVSWNSGALT SGVHTFPAVL QSSGLYSLSS VVTVPSSSLG TQTYICNVNH KPSNTKVDKK VEPKSCDKTH TCPPCPAPEL LGGPSVFLFP PKPKDTLMIS RTPEVTCVVV DVSHEDPEVK FNWYVDGVEV HNAKTKPREE QYNSTYRVVS VLTVLHQDWL NGKEYKCKVS NKALPAPIEK TISKAKGQPR EPQVYTLPPS RDELTKNQVS LTCLVKGFYP SDIAVEWESN GQPENNYKTT PPVLDSDGSF FLYSKLTVDK SRWQQGNVFS CSVLHEALHS HYTQKSLSLS PG (Light chain) DIQMTQSPSS LSASVGDTVT ITCQANGYLN WYQQRRGKAP KLLIYDGSKL ERGVPSRFSG RRWGQEYNLT INNLQPEDIA TYFCQVYEFV VPGTRLDLKR TVAAPSVFIF PPSDEQLKSG TASVVCLLNN FYPREAKVQW KVDNALQSGN SQESVTEQDS KDSTYSLSST LTLSKADYEK HKVYACEVTH QGLSSPVTKS FNRGEC (Disulfide bridge: H22-H100, H226-L206, H150-H206, H232-H'232, H235-H'235, H267-H327, H373-H431, H'22-H'100, H'226-L'206, H'150-H'206, H'267-H'327, H'373-H'431, L23-L84, L126-L186, L'23-L'84, L'126-L'186)

[Efficacy]
* Antiviral

[Targets]
* HIV-1 gp120

[Pathways of the targets]
* Viral genome structure (ko03230)
* Viral life cycle - HIV-1 (ko03250)
* Virion - Human immunodeficiency virus (ko03260)
* Viral protein interaction with cytokine and cytokine receptor (ko04061)
* Human immunodeficiency virus 1 infection (ko05170)

Name of this drug: Teropavimab (USAN/INN)
KEGG drug D12630

[Classification]
* Antimicrobials > Antivirals > Entry, fusion or uncoating inhibitor > HIV gp41/gp120

[Comment]
* Treatment of HIV infection

[Cross-references]
* CAS: 2417213-72-8
* PubChem: 497621043
